Reaction: UDP-2-acetamido-4-amino-2,4,6-trideoxyglucose + 2-Oxoglutarate <-> L-Glutamate + UDP-2-acetamido-4-dehydro-2,6-dideoxyglucose (SABIO-RK)